MNXR150385: amino-acid,NADPH:oxygen oxidoreductase (N-hydroxylating, decarboxylating)

Reaction: CO2 (MNXM13) + 2 NADP(+) (MNXM5) + Aldoxime (MNXM728809) + 3 H2O (WATER) = 2 O2 (MNXM735438) + Amino acid (MNXM735845) + 2 NADPH (MNXM738702)
Not balanced or not checked.
EC numbers: 1.14.13.-

The same reaction in each source database:
- KEGG R08684 (amino-acid,NADPH:oxygen oxidoreductase (N-hydroxylating, decarboxylating)): Amino acid + 2 Oxygen + 2 NADPH + 2 H+ <=> Aldoxime + 2 NADP+ + 3 H2O + CO2
